MNXR135352: reaction in the MetaNetX namespace

Reaction: 19-hydroxytestosterone = 19-oxotestosterone
Not balanced or not checked.
Compounds:
- 19-hydroxytestosterone (MNXM1104220; chebi:798), C19H28O3, charge 0, SMILES C[C@]12CC[C@H]3[C@@H](CCC4=CC(=O)CC[C@@]43CO)[C@@H]1CC[C@@H]2O
- 19-oxotestosterone (MNXM3143; chebi:75308), C19H26O3, charge 0, SMILES C[C@]12CC[C@H]3[C@@H](CCC4=CC(=O)CC[C@@]43C=O)[C@@H]1CC[C@@H]2O

The same reaction in each source database:
- ModelSEED rxn06780: 19-Hydroxytestosterone = 2 H+ + 19-Oxotestosterone
